Organism: Salinibacter ruber (strain DSM 13855 / M31)

Member: 2-succinyl-5-enolpyruvyl-6-hydroxy-3-cyclohexene-1-carboxylate synthase, gene menD (SRU_1351), UniProt Q2S2V6, EC 2.2.1.9
  isochorismate + 2-oxoglutarate + H(+) = 5-enolpyruvoyl-6-hydroxy-2-succinyl-cyclohex-3-ene-1-carboxylate + CO2 [RHEA:25593]
  Cofactors: Mg(2+), Mn(2+), thiamine diphosphate
  Function: Catalyzes the thiamine diphosphate-dependent decarboxylation of 2-oxoglutarate and the subsequent addition of the resulting succinic semialdehyde-thiamine pyrophosphate anion to isochorismate to yield 2-succinyl-5-enolpyruvyl-6-hydroxy-3-cyclohexene-1-carboxylate (SEPHCHC).
  Evidence for the pathway: by sequence model

Pathway: menaquinone biosynthesis (quinol/quinone metabolism) in Salinibacter ruber (strain DSM 13855 / M31).
